Organism: Streptomyces avermitilis (strain ATCC 31267 / DSM 46492 / JCM 5070 / NBRC 14893 / NCIMB 12804 / NRRL 8165 / MA-4680)

Sub-pathway: 1-deoxy-D-xylulose 5-phosphate from D-glyceraldehyde 3-phosphate and pyruvate
Step 1 of 1: 1-deoxy-D-xylulose-5-phosphate synthase 1, gene dxs1 (SAV_1646), UniProt Q82ML4, EC 2.2.1.7
  D-glyceraldehyde 3-phosphate + pyruvate + H(+) = 1-deoxy-D-xylulose 5-phosphate + CO2 [RHEA:12605]
  Cofactors: Mg(2+), thiamine diphosphate
  Function: Catalyzes the acyloin condensation reaction between C atoms 2 and 3 of pyruvate and glyceraldehyde 3-phosphate to yield 1-deoxy-D-xylulose-5-phosphate (DXP).
  Evidence for the pathway: by sequence model
Step 1 of 1: 1-deoxy-D-xylulose-5-phosphate synthase 2, gene dxs2 (SAV_2244), UniProt Q82KW8, EC 2.2.1.7
  D-glyceraldehyde 3-phosphate + pyruvate + H(+) = 1-deoxy-D-xylulose 5-phosphate + CO2 [RHEA:12605]
  Cofactors: Mg(2+), thiamine diphosphate
  Function: Catalyzes the acyloin condensation reaction between C atoms 2 and 3 of pyruvate and glyceraldehyde 3-phosphate to yield 1-deoxy-D-xylulose-5-phosphate (DXP).
  Evidence for the pathway: by sequence model

Pathway: 1-deoxy-D-xylulose 5-phosphate biosynthesis (metabolic intermediate biosynthesis) in Streptomyces avermitilis (strain ATCC 31267 / DSM 46492 / JCM 5070 / NBRC 14893 / NCIMB 12804 / NRRL 8165 / MA-4680).
